T cell receptor alpha chain V region
KEGG ortholog K10784
Symbol: TRAV

[Pathways]
Ras signaling pathway (map04014)
Rap1 signaling pathway (map04015)
Calcium signaling pathway (map04020)
NF-kappa B signaling pathway (map04064)
Cell adhesion molecules (map04514)
Antigen processing and presentation (map04612)
Th1 and Th2 cell differentiation (map04658)
Th17 cell differentiation (map04659)
T cell receptor signaling pathway (map04660)
Intestinal immune network for IgA production (map04672)
Type I diabetes mellitus (map04940)
Yersinia infection (map05135)
Chagas disease (map05142)
Malaria (map05144)
Staphylococcus aureus infection (map05150)
Measles (map05162)
Human T-cell leukemia virus 1 infection (map05166)
Epstein-Barr virus infection (map05169)
Human immunodeficiency virus 1 infection (map05170)
Transcriptional misregulation in cancer (map05202)
PD-L1 expression and PD-1 checkpoint pathway in cancer (map05235)
Asthma (map05310)
Autoimmune thyroid disease (map05320)
Inflammatory bowel disease (map05321)
Systemic lupus erythematosus (map05322)
Rheumatoid arthritis (map05323)
Allograft rejection (map05330)
Graft-versus-host disease (map05332)
Viral myocarditis (map05416)

[Cross-references]
GO: 0042105

[References]
Krangel MS. Mechanics of T cell receptor gene rearrangement. Curr Opin Immunol 21:133-9 (2009) doi:10.1016/j.coi.2009.03.009
Thiel C et al. Structure and diversity of the T-cell receptor alpha chain in rhesus macaque and chimpanzee. Hum Immunol 43:85-94 (1995) PMID:7591875
